UDP-2-acetamido-4-dehydro-2,6-dideoxyglucose (cpd02810) in ModelSEED biochemistry

formula C17H23N3O16P2, charge -2, mass 587.0; SMILES CC(=O)N[C@H]1[C@H](OP(=O)([O-])OP(=O)([O-])OC[C@H]2O[C@@H](n3ccc(=O)[nH]c3=O)[C@H](O)[C@@H]2O)O[C@H](C)C(=O)[C@@H]1O; InChIKey XBILTLYIKDPORV-UZBREDNWSA-L

Synonyms: N-[2-[[[5-[(2,4-dioxo-1H-pyrimidin-1-yl)]-3,4-dihydroxy- tetrahydrofuran-2-yl]methoxy-hydroxy-phosphinoyl]oxy-hydroxy- phosphinoyl]oxy-4-hydroxy-6-methyl-5-oxo-tetrahydropyran-3-yl] acetamide; UDP-2-acetamido-2,6-dideoxy-alpha-D-xylo-4-hexulose; UDP-2-acetamido-2,6-dideoxy-alpha-D-xylo-hex-4-ulose; UDP-2-acetamido-2,6-dideoxy-alpha-D-xylo-hexos-4-ulose

KEGG C04613; MetaCyc UDP-2-ACETAMIDO-4-DEHYDRO-26-DIDEOXYGLU

Formed in:
- 2-Oxoglutarate + UDP-2-acetamido-4-amino-2,4,6-trideoxyglucose <=> L-Glutamate + UDP-2-acetamido-4-dehydro-2,6-dideoxyglucose (rxn03122, EC 2.6.1.34, 2.6.1.91)
- UDP-N-acetylglucosamine => H2O + UDP-2-acetamido-4-dehydro-2,6-dideoxyglucose (rxn23510, EC 4.2.1.135)
Consumed in:
- UDP-2-acetamido-4-dehydro-2,6-dideoxyglucose <=> UDP-2-acetamido-2,6-dideoxy-alpha-D-xylo-4-hexulose (rxn23519)